A KEGG ortholog group

Functional classification:
- KEGG Orthology (KO) > Brite Hierarchies > Protein families: metabolism > Protein kinases
- Enzymes > 2. Transferases > 2.7  Transferring phosphorus-containing groups > 2.7.11  Protein-serine/threonine kinases > 2.7.11.1  non-specific serine/threonine protein kinase
- Protein kinases > Serine/threonine kinases: Other > Bacterial family

The ortholog described above: serine/threonine kinase PknH
KEGG ortholog K22893
Symbol: pknH
EC: 2.7.11.1

Genes in model organisms:
- Mycobacterium tuberculosis H37Rv: pknH

Cross-references:
- COG: COG0515

References:
- Sharma K et al. Transcriptional control of the mycobacterial embCAB operon by PknH through a regulatory protein, EmbR, in vivo. J Bacteriol 188:2936-44 (2006) doi:10.1128/JB.188.8.2936-2944.2006
